Organism: Homo sapiens

Regulation collected from pathway and interaction resources:
1. Binding partners, no direction known: TRIP13 [HuRI, IntAct; PMID 25416956, 31515488, 32296183]; VAC14 [HuRI, IntAct; PMID 25416956, 29892012, 31515488, 32296183]

Intercellular roles and location: intracellular

Target: C4orf33
Identifier: Q8N1A6
Protein name: UPF0462 protein C4orf33